Relations of Homo sapiens ZNF733P in Comparative Toxicogenomics Database, through Pathway Commons

ZNF733P is affected by benzo[a]pyrene [PMID 27901495]; valproic acid [PMID 28853863, 29201983].